GCD10 (SGD:S000005006)
Organism: Saccharomyces cerevisiae S288C
Type: Gene Ontology causal activity model

Annotated activities:
- GCD10 acts in tRNA methylation [direct assay: PMID 10779558]
Other statements:
- GCD10 (contributes to tRNA (adenine(58)-N1)-methyltransferase activity) [direct assay: PMID 10779558]
- GCD10 (located in nucleus) [direct assay: PMID 9851972]
- GCD10 (part of tRNA (m1A) methyltransferase complex) [direct assay: PMID 10779558]
- tRNA (m1A) methyltransferase complex